L-rhamnose metabolism in Salmonella gallinarum (strain 287/91 / NCTC 13346)

Class: Carbohydrate metabolism

Member: L-rhamnose mutarotase, gene rhaM (SG3379), UniProt B5RFC8, EC 5.1.3.32
  alpha-L-rhamnose = beta-L-rhamnose [RHEA:25584]
  Location: Cytoplasm
  Evidence for the pathway: by sequence model
